Automatic matches of the figure's words to Homo sapiens gene names (unchecked): NLRP3, IRS1, PDX1, GCK, MAFA

Caption: Mechanistic pathways in glucose metabolism disrupted by EHP/MEHP. This schematic outlines the multi-pronged mechanisms by which DEHP/MEHP impairs glucose homeostasis. Central pathways include: (1) Direct inhibition of insulin signaling (e.g., PI3K/Akt), hindering glucose uptake in peripheral tissues; (2) Induction of oxidative stress and inflammation, further compromising insulin sensitivity and promoting hepatic gluconeogenesis; and (3) Direct damage to pancreatic β-cells, triggering endoplasmic reticulum stress, dysregulated autophagy, and apoptosis, which collectively impair insulin secretion
Paper: Mechanistic insights and ameliorative strategies: advances in DEHP-induced metabolic toxicity and intervention by natural bioactive compounds and probiotics. Huanyu Cui, et al. Lipids Health Dis. 2026;25(NA). PMC13188463, F3
Pathway figure: Mechanistic pathways in glucose metabolism disrupted by EHP/MEHP
